Candidate Homo sapiens genes, from OCR of the figure and alias matching: GMPS, IGK, UOX

Caption: Effects of N starvation and disruption of cyto-nuclear coadaptation on allantoin synthesis and degradation. Simplified pathway of allantoin biosynthesis and degradation []. The symbols indicate the results of the ANOVA tests. Squares are for DEGs, circles for differentially accumulated metabolites (DAMs); grey, not significant; green, responsive to N starvation; yellow, responsive to disruption of cytonuclear coadaptation; orange, significant Cyt × Nuc × N interaction; the direction of the arrow indicates the direction of the effect. None of the other metabolites was quantified. None of the quantified proteins was affected by the relevant effects.
Paper: The Consequences of a Disruption in Cyto-Nuclear Coadaptation on the Molecular Response to a Nitrate Starvation in Arabidopsis. Fabien Chardon, et al. Plants (Basel). 2020 May;9(5):573. PMC7285260, F6
Pathway figure: N starvation and disruption of cyto-nuclear coadaptation on allantoin synthesis and degradation
